# PCBP1 (poly(rC) binding protein 1)

Organism: Homo sapiens
Source: PhosphoSitePlus regulatory sites

Modified sites with a known effect (2):
- T60 phosphorylation: NCPERIItLTGPTNA | domain KH_1 | function: molecular association, regulation; intracellular localization | process: RNA splicing, induced; transcription, induced; translation, induced; signaling pathway regulation | other binding: DNA (induced); RNA (disrupted) | note: PKA-hnRNPE1 pathway | PMID 17389360
- T127 phosphorylation: IKEIREStGAQVQVA | domain KH_1 | function: molecular association, regulation; intracellular localization | process: RNA splicing, induced; transcription, induced; translation, induced; signaling pathway regulation | other binding: DNA (induced); RNA (disrupted) | note: PKA-hnRNPE1 pathway | PMID 17389360

Protein type: RNA splicing; RNA-binding; Translation
UniProt: Q15365
